# SdaR regulon

Organism: Pseudomonas fluorescens Pf-5
Source: RegPrecise 3
Regulator type: Transcription factor
Regulation mode: activator
Size: 2 genes in 2 operons
Method: comparative genomics reconstruction; positions are relative to the first gene's start codon

Regulated operons:
Operon grtT
  Sites: CGTTGTTCAGTGGCACAGGG at -2 (score 5.3); CGCTGTGCGCCGGCACAAAG at 30 (score 5.6)
  grtT (PFL_3380): Predicted D-glycerate transporter, MFS family
Operon sdaR
  Sites: CTTTGTGCCGGCGCACAGCG at -106 (score 5.6); CCCTGTGCCACTGAACAACG at -74 (score 5.3)
  sdaR (PFL_3379): Glycerate utilization transcriptional regulator SdaR, SdaR family

Biological process: Glycerate utilization
Effector: D-glycerate
Regulator family: SdaR
Regulator locus tag: PFL_3379
Regulog: SdaR - Pseudomonadaceae
